sulfoquinovose degradation VI

Organisms with evidence: Escherichia coli str. K-12 substr. MG1655
Source: MetaCyc
The source copy stores no step order; order and directions below are inferred from shared metabolites.

Reactions in order:
1. 6-sulfo-β-D-quinovose => 6-deoxy-6-sulfo-D-fructose (EC 5.3.1.31; RXN-15296)
   enzyme: sulfoquinovose isomerase [Escherichia coli], encoded by yihS (b3880); located in cytosol
2. 6-deoxy-6-sulfo-D-fructose + ATP => 6-deoxy-6-sulfo-D-fructose 1-phosphate + ADP + H+ (EC 2.7.1.184; RXN-15297)
   enzyme: 6-deoxy-6-sulfofructose kinase [Escherichia coli], encoded by yihV (b3883); located in cytosol
3. 6-deoxy-6-sulfo-D-fructose 1-phosphate => (2S)-3-sulfolactaldehyde + glycerone phosphate (EC 4.1.2.57; RXN-15298)
   enzyme: 6-deoxy-6-sulfofructose-1-phosphate aldolase [Escherichia coli], encoded by yihT (b3881); located in cytosol
4. (2S)-3-sulfolactaldehyde + H2O + NAD(P)+ => (2S)-3-sulfolactate + NAD(P)H + 2 H+ (EC 1.2.1.97; RXN-17101)
   enzyme: 3-sulfolactaldehyde dehydrogenase, encoded by PpSQ1_00088
5. (2S)-3-sulfolactate => (2S)-3-sulfolactate [out] (TRANS-RXN-446)
   enzyme: 3-sulfolactate exporter, gene not recorded

Genes (4): yihS, yihV, yihT, PpSQ1_00088

Identifier: PWY-8350
Synonyms: sulfo-EMP2 pathway
Pathway class: Sulfoquinovose Degradation
Expected taxonomic range: Clostridia; Bacilli
Key reactions: 6-deoxy-6-sulfofructose-1-phosphate aldolase; 3-sulfolactaldehyde dehydrogenase
